Relations of Homo sapiens SESN1 in Comparative Toxicogenomics Database, through Pathway Commons
This database curates links between chemicals and genes. Its gene-to-gene pairs are inferred by rule, often only because both genes are linked to the same chemical, so the cited papers may not show a direct effect.

SESN1 controls expression of GPX4 [PMID 31323261].
SESN1 has its expression controlled by AR [PMID 16751804]; NOG [PMID 27188386]; TGFB1 [PMID 30165855]; TP53 [PMID 9926927, 15016801, 17982676].
SESN1 is affected by (-)-demecolcine [PMID 23649840]; (S)-colchicine [PMID 24211769]; 17beta-estradiol [PMID 22574217, 30165855, 31614463]; 17beta-hydroxy-17-methylestra-4,9,11-trien-3-one [PMID 16751804]; 2,3,7,8-tetrachlorodibenzodioxine [PMID 19770486, 20106945, 21632981, 21724226, 33387578]; 5-aza-2'-deoxycytidine [PMID 23300844]; 5-fluorouracil [PMID 14665630, 17982676, 22525470]; Arsenic Trioxide [PMID 22521957]; Brusatol [PMID 29274434]; CGP 52608 [PMID 28238834]; Delta(9)-tetrahydrocannabinol [PMID 18454173]; N,N,N',N'-tetrakis(2-pyridylmethyl)ethylenediamine [PMID 12756304]; Ptaquiloside [PMID 22143989]; Resveratrol [PMID 15767336]; S-(1,2-dichlorovinyl)-L-cysteine [PMID 35811015]; Silver [PMID 26014281]; adefovir pivoxil [PMID 25596134]; adenine [PMID 24211769]; afimoxifene [PMID 21233418]; aflatoxin B1 [PMID 20106945, 21632981, 21641981, 22100608, 27153756]; benzo[a]pyrene [PMID 20064835, 20106945, 21632981, 21873647, 22316170, 30453624 and 1 more]; benzo[a]pyrene diol epoxide I [PMID 20382639, 26238291]; bilirubin IXalpha [PMID 20196124]; bis(2-chloroethyl) sulfide [PMID 25102026]; bisphenol A [PMID 32387340].
SESN1 is affected by cadmium dichloride [PMID 25596134]; caffeine [PMID 35688186]; calcitriol [PMID 21592394]; capsaicin [PMID 36044967]; carbamazepine [PMID 25979313]; celastrol [PMID 17010675]; chloroacetaldehyde [PMID 25596134]; cidofovir anhydrous [PMID 25596134]; cisplatin [PMID 19561079, 21532991, 21603599, 21858171, 23300844, 25596134 and 1 more]; cobalt dichloride [PMID 19376846]; colforsin daropate hydrochloride [PMID 16751804]; copper(II) sulfate [PMID 19549813]; cyclosporin A [PMID 19770486, 25562108, 25596134]; dicrotophos [PMID 28302478]; dioxygen [PMID 25596134]; disodium selenite [PMID 24383545]; dorsomorphin [PMID 27188386]; doxorubicin [PMID 25529476]; estrogen [PMID 21233418]; ethyl methanesulfonate [PMID 23649840]; etoposide [PMID 24211769]; formaldehyde [PMID 20655997, 23649840]; gedunin [PMID 17010675]; genistein [PMID 18847459, 29458080]; hydrogen peroxide [PMID 20044591, 29274434].
SESN1 is affected by hydroquinone [PMID 23416264]; hydroxyurea [PMID 24211769]; ifosfamide [PMID 25596134]; isoflavones [PMID 17374662]; leflunomide [PMID 28988120]; leptomycin B [PMID 20803015]; lipopolysaccharide [PMID 26582142, 35811015]; mercury dibromide [PMID 26272509, 27188386]; methyl methanesulfonate [PMID 23649840]; methylarsonous acid [PMID 23876855]; methylisothiazolinone [PMID 31629900]; myristicin [PMID 24792648]; nickel atom [PMID 24768652, 25583101]; paracetamol [PMID 21420995, 22230336, 33387578]; picoxystrobin [PMID 33512557]; piroxicam [PMID 21858171]; potassium bromate [PMID 30559759]; propanal [PMID 26079696]; quercetin [PMID 21632981]; saponin [PMID 29274434]; sodium arsenite [PMID 26148435, 28589171]; sunitinib [PMID 31533062]; testosterone [PMID 21592394]; valproic acid [PMID 25979313, 29154799]; zoledronic acid [PMID 25596134].
SESN1 is in a complex with RORA; TP53.